Pathway figure: Transcriptional regulation of c-REL by NPD1
Paper: Molecular mechanisms of signaling via the docosanoid neuroprotectin D1 for cellular homeostasis and neuroprotection. Aram Asatryan, et al. J Biol Chem. 2017 Jul 28;292(30):12390-12397. PMC5535015, F3

Caption: Transcriptional regulation of c-REL by NPD1. The activation of either the canonical/non-canonical NF-κB pathways or c-REL carboxyl-terminal phosphorylation by TBK1/IKKϵ results in accumulation of REL proteins in the nucleus. Depending on the conditions, homo- or heterodimers containing c-REL can form. (1) c-REL promoter ligation eventuates in c-REL protein synthesis, which reinforces the autoregulation loop, (2) by increasing the content of c-REL in the NF-κB dimers, and (3) c-REL-containing dimers bind to the BIRC3 promoter to increase its expression activity, which ensures cell survival. NPD1 augments this auto-regulation loop by shifting the balance toward c-REL homodimers to intensify the expression of both BIRC3 and c-REL genes with subsequent protein synthesis. This shift allows for the restoration of cell homeostasis and thus promotes survival. The endoplasmic reticulum (ER) is depicted for ease of understanding the protein synthesis step in the pathway.
